Glycerol-3-phosphate dehydrogenase [NAD(P)+] (gpsA, b3608, UniProt P0A6S7); also called NAD(P)H-dependent glycerol-3-phosphate dehydrogenase (part 1 of 3)

Organism: Escherichia coli K-12 MG1655
EC: 1.1.1.94
Location: Cytoplasm (Probable)
General function: Involved in oxidation-reduction process
Specific function: sn-glycerol 3-phosphate + NAD(P)(+) = glycerone phosphate + NAD(P)H

Pathways
glycerol metabolism (PW000914); glycerol metabolism II (PW000915); glycerol metabolism III (sn-glycero-3-phosphoethanolamine) (PW000916); glycerol metabolism IV (glycerophosphoglycerol) (PW000917); glycerol metabolism V (glycerophosphoserine) (PW000918); phospholipid biosynthesis CL(15:0cyclo/15:0cyclo/15:0cyclo/18:1(9Z)) (PW001064); phospholipid biosynthesis CL(15:0cyclo/15:0cyclo/15:0cyclo/19:0cycv8c) (PW001065); phospholipid biosynthesis CL(15:0cyclo/15:0cyclo/18:1(9Z)/15:0cyclo) (PW001082); phospholipid biosynthesis (CDP-DG(16:0/15:0)) (PW001745); phospholipid biosynthesis (CDP-DG(16:1(9Z)/15:0)) (PW001757); phospholipid biosynthesis (CDP-DG(18:0/10:0)) (PW001761); phospholipid biosynthesis (CDP-DG(18:0/12:0)) (PW001762); phospholipid biosynthesis (CDP-DG(18:0/15:0) (PW001766); phospholipid biosynthesis (CDP-DG(18:0/19:1(9Z))) (PW001776); phospholipid biosynthesis (CDP-DG(18:1(9Z)/15:0)) (PW001782); phospholipid biosynthesis (CDP-DG(18:1(9Z)/19:1(9Z))) (PW001785); phospholipid biosynthesis (CDP-DG(19:1(9Z)/14:0)) (PW001788); phospholipid biosynthesis (CDP-DG(19:1(9Z)/16:0)) (PW001790); phospholipid biosynthesis (CDP-DG(19:1(9Z)/18:0)) (PW001791); phospholipid biosynthesis (CDP-DG(19:1(9Z)/19:1(9Z))) (PW001792); phospholipid biosynthesis (CL(10:0(3-OH)/10:0/10:0(3-OH)/10:0)) (PW001899); phospholipid biosynthesis (CL(10:0(3-OH)/12:0(3-OH)/10:0(3-OH)/12:0(3-OH))) (PW001900); phospholipid biosynthesis (CL(10:0(3-OH)/12:0/10:0(3-OH)/12:0)) (PW001901); phospholipid biosynthesis (CL(10:0(3-OH)/15:0cyclo/10:0(3-OH)/15:0cyclo)) (PW001902); phospholipid biosynthesis (CL(10:0(3-OH)/16:0/10:0(3-OH)/16:0)) (PW001904); phospholipid biosynthesis (CL(10:0(3-OH)/16:1(9Z)/10:0(3-OH)/16:1(9Z))) (PW001903); phospholipid biosynthesis (CL(10:0(3-OH)/17:0cycw7c/10:0(3-OH)/17:0cycw7c)) (PW001906); phospholipid biosynthesis (CL(10:0(3-OH)/17:0cycw7c/14:0/14:0)) (PW001907); phospholipid biosynthesis (CL(10:0(3-OH)/19:0cycv8c/10:0(3-OH)/19:0cycv8c)) (PW001908); phospholipid biosynthesis (CL(10:0(3-OH)/19:iso/10:0(3-OH)/19:iso)) (PW001909); phospholipid biosynthesis (CL(10:0/10:0(3-OH)/10:0/10:0(3-OH))) (PW001910); phospholipid biosynthesis (CL(10:0/12:0(3-OH)/10:0/12:0(3-OH))) (PW001911); phospholipid biosynthesis (CL(10:0/17:0cycw7c/14:0/14:0)) (PW001912); phospholipid biosynthesis (CL(12:0(3-OH)/10:0(3-OH)/12:0(3-OH)/10:0(3-OH))) (PW001913); phospholipid biosynthesis (CL(12:0(3-OH)/10:0/12:0(3-OH)/10:0)) (PW001914); phospholipid biosynthesis (CL(12:0(3-OH)/12:0(3-OH)/12:0/12:0)) (PW001915); phospholipid biosynthesis (CL(12:0(3-OH)/12:0/12:0/12:0)) (PW001917); phospholipid biosynthesis (CL(12:0(3-OH)/14:0(3-OH)/12:0(3-OH)/14:0(3-OH))) (PW001918); phospholipid biosynthesis (CL(12:0(3-OH)/14:0/12:0(3-OH)/14:0)) (PW001919); phospholipid biosynthesis (CL(12:0(3-OH)/15:0/12:0(3-OH)/15:0)) (PW001920); phospholipid biosynthesis (CL(12:0(3-OH)/15:0cyclo/12:0(3-OH)/15:0cyclo)) (PW001921); phospholipid biosynthesis (CL(12:0(3-OH)/17:0cycw7c/12:0(3-OH)/17:0cycw7c)) (PW001922); phospholipid biosynthesis (CL(12:0(3-OH)/17:0cycw7c/12:0/12:0)) (PW001923); phospholipid biosynthesis (CL(12:0(3-OH)/18:1(9Z)/12:0(3-OH)/18:1(9Z))) (PW001924); phospholipid biosynthesis (CL(12:0(3-OH)/19:0cycv8c/12:0(3-OH)/19:0cycv8c)) (PW001925); phospholipid biosynthesis (CL(12:0(3-OH)/19:iso/12:0(3-OH)/19:iso)) (PW001926); phospholipid biosynthesis (CL(12:0/10:0(3-OH)/12:0/10:0(3-OH))) (PW001928); phospholipid biosynthesis (CL(12:0/12:0(3-OH)/12:0/12:0)) (PW001929); phospholipid biosynthesis (CL(12:0/12:0/12:0/12:0)) (PW001930); phospholipid biosynthesis (CL(12:0/14:0(3-OH)/12:0/14:0(3-OH))) (PW001931); phospholipid biosynthesis (CL(12:0/17:0cycw7c/12:0/12:0)) (PW001932); phospholipid biosynthesis (CL(12:0/19:iso/12:0/19:iso)) (PW001933); phospholipid biosynthesis (CL(14:0(3-OH)/12:0(3-OH)/14:0(3-OH)/12:0(3-OH))) (PW001934); phospholipid biosynthesis (CL(14:0(3-OH)/12:0/14:0(3-OH)/12:0)) (PW001935); phospholipid biosynthesis (CL(14:0(3-OH)/14:0(3-OH)/14:0/14:0)) (PW001936); phospholipid biosynthesis (CL(14:0(3-OH)/14:0/14:0/14:0)) (PW001937); phospholipid biosynthesis (CL(14:0(3-OH)/16:0/16:0/16:0)) (PW001938); phospholipid biosynthesis (CL(14:0(3-OH)/16:1(9Z)/14:0(3-OH)/16:1(9Z))) (PW001939); phospholipid biosynthesis (CL(14:0(3-OH)/16:1(9Z)/14:0/14:0)) (PW001940); phospholipid biosynthesis (CL(14:0(3-OH)/17:0cycw7c/14:0(3-OH)/17:0cycw7c)) (PW001941); phospholipid biosynthesis (CL(14:0(3-OH)/17:0cycw7c/14:0/14:0)) (PW001942); phospholipid biosynthesis (CL(14:0/12:0(3-OH)/14:0/12:0(3-OH))) (PW001943); phospholipid biosynthesis (CL(14:0/14:0(3-OH)/14:0/14:0)) (PW001944); phospholipid biosynthesis (CL(14:0/15:0cyclo/17:0cycw7c/14:0) (PW001030); phospholipid biosynthesis (CL(15:0/10:0(3-OH)/15:0/10:0(3-OH))) (PW001945); phospholipid biosynthesis (CL(15:0/12:0(3-OH)/15:0/12:0(3-OH))) (PW001946); phospholipid biosynthesis (CL(15:0/14:0(3-OH)/14:0/14:0)) (PW001947); phospholipid biosynthesis (CL(15:0cyclo/10:0(3-OH)/15:0cyclo/10:0(3-OH))) (PW001948); phospholipid biosynthesis (CL(15:0cyclo/15:0cyclo/15:0cyclo/15:0cyclo)) (PW002015); phospholipid biosynthesis (CL(15:0cyclo/15:0cyclo/18:1(9Z)/16:0)) (PW001713); phospholipid biosynthesis (CL(15:0cyclo/15:0cyclo/18:1(9Z)/16:0)) 1442599180 (PW002016); phospholipid biosynthesis (CL(15:0cyclo/15:0cyclo/19:0cycv8c/19:0cycv8c)) (PW001789); phospholipid biosynthesis (CL(15:0cyclo/16:0/19:0cycv8c/15:0cyclo)) (PW001114); phospholipid biosynthesis (CL(16:0/10:0(3-OH)/16:0/10:0(3-OH))) (PW001949); phospholipid biosynthesis (CL(16:0/12:0/12:0/12:0)) 2 (PW001952); phospholipid biosynthesis (CL(16:0/14:0(3-OH)/16:0/14:0(3-OH))) (PW001951); phospholipid biosynthesis (CL(16:0/16:0/16:0/16:0)) (PW002010); phospholipid biosynthesis (CL(16:1(9Z)/10:0/14:0/14:0)) (PW001954); phospholipid biosynthesis (CL(16:1(9Z)/12:0/12:0/12:0)) (PW001955); phospholipid biosynthesis (CL(16:1(9Z)/14:0(3-OH)/14:0/14:0)) (PW001957); phospholipid biosynthesis (CL(16:1(9Z)/14:0(3-OH)/16:1(9Z)/14:0(3-OH))) (PW001958); phospholipid biosynthesis (CL(16:1(9Z)/17:0cycw7c/14:0/17:0cycw7c)) (PW001959); phospholipid biosynthesis (CL(16:1(9Z)/18:1(9Z)/16:1(9Z)/14:0)) (PW001759); phospholipid biosynthesis (CL(16:1(9Z)/19:0/14:0/14:0)) (PW001960); phospholipid biosynthesis (CL(16:1(9Z)/19:0/16:0/16:0)) (PW001961); phospholipid biosynthesis (CL(16:1(9Z)/19:0/16:1(9Z)/19:0)) (PW001962); phospholipid biosynthesis (CL(16:1(9Z)/19:0cycv8c/16:1(9Z)/19:0cycv8c)) (PW002017); phospholipid biosynthesis (CL(17:0/16:1(9Z)/14:0/14:0)) (PW001963); phospholipid biosynthesis (CL(17:0/16:1(9Z)/16:0/16:0)) (PW001964); phospholipid biosynthesis (CL(17:0cycw7c/10:0(3-OH)/10:0/10:0)) (PW001965); phospholipid biosynthesis (CL(17:0cycw7c/10:0(3-OH)/14:0/14:0)) (PW001966); phospholipid biosynthesis (CL(17:0cycw7c/10:0(3-OH)/17:0cycw7c/10:0(3-OH))) (PW001967); phospholipid biosynthesis (CL(17:0cycw7c/10:0/14:0/14:0)) (PW001968); phospholipid biosynthesis (CL(17:0cycw7c/12:0(3-OH)/12:0/12:0)) (PW001969); phospholipid biosynthesis (CL(17:0cycw7c/12:0(3-OH)/17:0cycw7c/12:0(3-OH))) (PW001970); phospholipid biosynthesis (CL(17:0cycw7c/12:0/12:0/12:0)) (PW001972); phospholipid biosynthesis (CL(17:0cycw7c/16:1(9Z)/14:0/17:0cycw7c)) (PW001692); phospholipid biosynthesis (CL(17:0cycw7c/16:1(9Z)/16:1(9Z)/14:0)) (PW001694); phospholipid biosynthesis (CL(17:0cycw7c/16:1(9Z)/17:0cycw7c/14:0)) (PW001695); phospholipid biosynthesis (CL(17:0cycw7c/16:1(9Z)/17:0cycw7c/16:1(9Z))) (PW001696); phospholipid biosynthesis (CL(17:0cycw7c/16:1(9Z)/17:0cycw7c/17:0cycw7c)) (PW001697); phospholipid biosynthesis (CL(17:0cycw7c/16:1(9Z)/17:0cycw7c/18:1(9Z))) (PW001698); phospholipid biosynthesis (CL(17:0cycw7c/16:1(9Z)/17:0cycw7c/19:0cycv8c)) (PW001699); phospholipid biosynthesis (CL(17:0cycw7c/16:1(9Z)/18:1(9Z)/17:0cycw7c)) (PW001700); phospholipid biosynthesis (CL(17:0cycw7c/16:1(9Z)/19:0cycv8c/17:0cycw7c)) (PW001701); phospholipid biosynthesis (CL(17:0cycw7c/17:0cycw7c/14:0/15:0cyclo)) (PW001702); phospholipid biosynthesis (CL(17:0cycw7c/17:0cycw7c/14:0/16:0)) (PW001703); phospholipid biosynthesis (CL(17:0cycw7c/17:0cycw7c/14:0/16:1(9Z))) (PW001704); phospholipid biosynthesis (CL(17:0cycw7c/17:0cycw7c/14:0/17:0cycw7c)) (PW001705); phospholipid biosynthesis (CL(17:0cycw7c/17:0cycw7c/14:0/18:1(9Z))) (PW001706); phospholipid biosynthesis (CL(17:0cycw7c/17:0cycw7c/14:0/19:0cycv8c)) (PW001707); phospholipid biosynthesis (CL(17:0cycw7c/17:0cycw7c/17:0cycw7c/14:0)) (PW001708); phospholipid biosynthesis (CL(17:0cycw7c/17:0cycw7c/17:0cycw7c/17:0cycw7c)) (PW001709); phospholipid biosynthesis (CL(17:0cycw7c/18:1(9Z)/14:0/14:0)) (PW001710); phospholipid biosynthesis (CL(17:0cycw7c/18:1(9Z)/14:0/17:0cycw7c)) (PW001711); phospholipid biosynthesis (CL(17:0cycw7c/18:1(9Z)/14:0/18:1(9Z))) (PW001712); phospholipid biosynthesis (CL(17:0cycw7c/18:1(9Z)/17:0cycw7c/14:0)) (PW001464); phospholipid biosynthesis (CL(17:0cycw7c/18:1(9Z)/17:0cycw7c/17:0cycw7c)) (PW001465); phospholipid biosynthesis (CL(17:0cycw7c/18:1(9Z)/17:0cycw7c/18:1(9Z))) (PW001466); phospholipid biosynthesis (CL(17:0cycw7c/18:1(9Z)/17:0cycw7c/19:0cycv8c)) (PW001467); phospholipid biosynthesis (CL(17:0cycw7c/18:1(9Z)/18:1(9Z)/14:0)) (PW001473); phospholipid biosynthesis (CL(17:0cycw7c/18:1(9Z)/19:0cycv8c/17:0cycw7c)) (PW001474); phospholipid biosynthesis (CL(17:0cycw7c/19:0cycv8c/14:0/14:0)) (PW001475); phospholipid biosynthesis (CL(17:0cycw7c/19:0cycv8c/14:0/17:0cycw7c)) (PW001476); phospholipid biosynthesis (CL(17:0cycw7c/19:0cycv8c/14:0/19:0cycv8c)) (PW001482); phospholipid biosynthesis (CL(17:0cycw7c/19:0cycv8c/17:0cycw7c/14:0)) (PW001483); phospholipid biosynthesis (CL(17:0cycw7c/19:0cycv8c/17:0cycw7c/19:0cycv8c)) (PW001484); phospholipid biosynthesis (CL(17:0cycw7c/19:0cycv8c/19:0cycv8c/14:0)) (PW001485); phospholipid biosynthesis (CL(17:0cycw7c/19:iso/17:0cycw7c/19:iso)) (PW001973); phospholipid biosynthesis (CL(18:0/10:0/10:0/10:0)) (PW001974); phospholipid biosynthesis (CL(18:0/12:0/12:0/12:0)) (PW001975); phospholipid biosynthesis (CL(18:1(11Z)/10:0/10:0/10:0)) (PW001976); phospholipid biosynthesis (CL(18:1(11Z)/12:0/12:0/12:0)) (PW001977); phospholipid biosynthesis (CL(18:1(11Z)/17:0/14:0/14:0)) (PW001978); phospholipid biosynthesis (CL(18:1(11Z)/19:0/14:0/14:0)) (PW001979); phospholipid biosynthesis (CL(18:1(11Z)/19:0/18:1(11Z)/19:0)) (PW001980); phospholipid biosynthesis (CL(18:1(11Z)/19:0/19:0/19:0)) (PW001981); phospholipid biosynthesis (CL(18:1(9Z)/12:0(3-OH)/18:1(9Z)/12:0(3-OH))) (PW001982); phospholipid biosynthesis (CL(18:1(9Z)/14:0/14:0/14:0)) (PW001493); phospholipid biosynthesis (CL(18:1(9Z)/14:0/14:0/17:0cycw7c)) (PW001492); phospholipid biosynthesis (CL(18:1(9Z)/14:0/14:0/18:1(9Z))) (PW001494); phospholipid biosynthesis (CL(18:1(9Z)/14:0/14:0/19:0cycv8c)) (PW001495); phospholipid biosynthesis (CL(18:1(9Z)/14:0/17:0cycw7c/14:0)) (PW001498); phospholipid biosynthesis (CL(18:1(9Z)/14:0/17:0cycw7c/17:0cycw7c)) (PW001499); phospholipid biosynthesis (CL(18:1(9Z)/14:0/18:1(9Z)/14:0)) (PW001500); phospholipid biosynthesis (CL(18:1(9Z)/14:0/19:0cycv8c/14:0)) (PW001502); phospholipid biosynthesis (CL(18:1(9Z)/14:0/19:0cycv8c/19:0cycv8c) 2) (PW001781); phospholipid biosynthesis (CL(18:1(9Z)/14:0/19:0cycv8c/19:0cycv8c)) (PW001506); phospholipid biosynthesis (CL(18:1(9Z)/15:0cyclo/14:0/15:0cyclo) 5) (PW001717); phospholipid biosynthesis (CL(18:1(9Z)/15:0cyclo/14:0/15:0cyclo)) (PW001507); phospholipid biosynthesis (CL(18:1(9Z)/15:0cyclo/14:0/18:1(9Z))) (PW001514); phospholipid biosynthesis (CL(18:1(9Z)/15:0cyclo/15:0cyclo/14:0)) (PW001515); phospholipid biosynthesis (CL(18:1(9Z)/15:0cyclo/15:0cyclo/17:0cycw7c)) (PW001516); phospholipid biosynthesis (CL(18:1(9Z)/15:0cyclo/15:0cyclo/19:0cycv8c)) (PW001517); phospholipid biosynthesis (CL(18:1(9Z)/15:0cyclo/16:0/18:1(9Z))) (PW001518); phospholipid biosynthesis (CL(18:1(9Z)/15:0cyclo/16:1(9Z)/18:1(9Z))) (PW001519); phospholipid biosynthesis (CL(18:1(9Z)/15:0cyclo/17:0cycw7c/15:0cyclo)) (PW001527); phospholipid biosynthesis (CL(18:1(9Z)/15:0cyclo/17:0cycw7c/17:0cycw7c)) (PW001528); phospholipid biosynthesis (CL(18:1(9Z)/15:0cyclo/17:0cycw7c/18:1(9Z))) (PW001529); phospholipid biosynthesis (CL(18:1(9Z)/15:0cyclo/18:1(9Z)/14:0)) (PW001530); phospholipid biosynthesis (CL(18:1(9Z)/15:0cyclo/18:1(9Z)/15:0cyclo)) (PW001531); phospholipid biosynthesis (CL(18:1(9Z)/15:0cyclo/18:1(9Z)/16:0)) (PW001532); phospholipid biosynthesis (CL(18:1(9Z)/15:0cyclo/18:1(9Z)/16:1(9Z))) (PW001533); phospholipid biosynthesis (CL(18:1(9Z)/15:0cyclo/18:1(9Z)/17:0cycw7c)) (PW001534); phospholipid biosynthesis (CL(18:1(9Z)/15:0cyclo/18:1(9Z)/18:1(9Z))) (PW001540); phospholipid biosynthesis (CL(18:1(9Z)/15:0cyclo/18:1(9Z)/19:0cycv8c)) (PW001541); phospholipid biosynthesis (CL(18:1(9Z)/15:0cyclo/19:0cycv8c/15:0cyclo)) (PW001577); phospholipid biosynthesis (CL(18:1(9Z)/15:0cyclo/19:0cycv8c/18:1(9Z))) (PW001578); phospholipid biosynthesis (CL(18:1(9Z)/15:0cyclo/19:0cycv8c/19:0cycv8c)) (PW001579); phospholipid biosynthesis (CL(18:1(9Z)/16:0/14:0/14:0)) (PW001580); phospholipid biosynthesis (CL(18:1(9Z)/16:0/14:0/16:0)) (PW001581); phospholipid biosynthesis (CL(18:1(9Z)/16:0/14:0/18:1(9Z))) (PW001582); phospholipid biosynthesis (CL(18:1(9Z)/16:0/16:0/14:0)) (PW002011); phospholipid biosynthesis (CL(18:1(9Z)/16:0/16:0/17:0cycw7c)) (PW002012); phospholipid biosynthesis (CL(18:1(9Z)/16:0/16:0/19:0cycv8c) 2) (PW001783); phospholipid biosynthesis (CL(18:1(9Z)/16:0/16:0/19:0cycv8c)) (PW001583); phospholipid biosynthesis (CL(18:1(9Z)/16:0/16:1(9Z)/18:1(9Z))) (PW002013); phospholipid biosynthesis (CL(18:1(9Z)/16:0/17:0cycw7c/16:0)) (PW001584); phospholipid biosynthesis (CL(18:1(9Z)/16:0/17:0cycw7c/17:0cycw7c)) (PW001585); phospholipid biosynthesis (CL(18:1(9Z)/16:0/17:0cycw7c/18:1(9Z))) (PW001586); phospholipid biosynthesis (CL(18:1(9Z)/16:0/18:1(9Z)/14:0)) (PW001587); phospholipid biosynthesis (CL(18:1(9Z)/16:0/18:1(9Z)/16:0)) (PW001588); phospholipid biosynthesis (CL(18:1(9Z)/16:0/18:1(9Z)/16:1(9Z))) (PW001594); phospholipid biosynthesis (CL(18:1(9Z)/16:0/18:1(9Z)/17:0cycw7c)) (PW001595); phospholipid biosynthesis (CL(18:1(9Z)/16:0/18:1(9Z)/18:1(9Z))) (PW001596); phospholipid biosynthesis (CL(18:1(9Z)/16:0/18:1(9Z)/19:0cycv8c)) (PW001597); phospholipid biosynthesis (CL(18:1(9Z)/16:0/19:0cycv8c/16:0)) (PW001598); phospholipid biosynthesis (CL(18:1(9Z)/16:0/19:0cycv8c/18:1(9Z))) (PW001599); phospholipid biosynthesis (CL(18:1(9Z)/16:0/19:0cycv8c/19:0cycv8c)) (PW001600); phospholipid biosynthesis (CL(18:1(9Z)/16:1(9Z)/14:0/14:0)) (PW001601); phospholipid biosynthesis (CL(18:1(9Z)/16:1(9Z)/14:0/16:1(9Z))) (PW001607); phospholipid biosynthesis (CL(18:1(9Z)/16:1(9Z)/14:0/18:1(9Z))) (PW001608); phospholipid biosynthesis (CL(18:1(9Z)/16:1(9Z)/16:1(9Z)/14:0)) (PW001609); phospholipid biosynthesis (CL(18:1(9Z)/16:1(9Z)/16:1(9Z)/17:0cycw7c)) (PW001610); phospholipid biosynthesis (CL(18:1(9Z)/16:1(9Z)/16:1(9Z)/19:0cycv8c)) (PW001612); phospholipid biosynthesis (CL(18:1(9Z)/16:1(9Z)/17:0cycw7c/16:1(9Z))) (PW001613); phospholipid biosynthesis (CL(18:1(9Z)/16:1(9Z)/17:0cycw7c/17:0cycw7c)) (PW001618); phospholipid biosynthesis (CL(18:1(9Z)/16:1(9Z)/17:0cycw7c/18:1(9Z))) (PW001619); phospholipid biosynthesis (CL(18:1(9Z)/16:1(9Z)/18:1(9Z)/14:0)) (PW001620); phospholipid biosynthesis (CL(18:1(9Z)/16:1(9Z)/18:1(9Z)/16:1(9Z))) (PW001621); phospholipid biosynthesis (CL(18:1(9Z)/16:1(9Z)/18:1(9Z)/17:0cycw7c)) (PW002014); phospholipid biosynthesis (CL(18:1(9Z)/16:1(9Z)/18:1(9Z)/18:1(9Z))) (PW001622); phospholipid biosynthesis (CL(18:1(9Z)/16:1(9Z)/18:1(9Z)/19:0cycv8c)) (PW001623); phospholipid biosynthesis (CL(18:1(9Z)/16:1(9Z)/19:0cycv8c/16:1(9Z))) (PW001629); phospholipid biosynthesis (CL(18:1(9Z)/16:1(9Z)/19:0cycv8c/18:1(9Z)) 2) (PW001784); phospholipid biosynthesis (CL(18:1(9Z)/16:1(9Z)/19:0cycv8c/18:1(9Z))) (PW001630); phospholipid biosynthesis (CL(18:1(9Z)/16:1(9Z)/19:0cycv8c/19:0cycv8c)) (PW001632); phospholipid biosynthesis (CL(18:1(9Z)/17:0cycw7c/14:0/14:0)) (PW001633); phospholipid biosynthesis (CL(18:1(9Z)/17:0cycw7c/14:0/17:0cycw7c)) (PW001634); phospholipid biosynthesis (CL(18:1(9Z)/17:0cycw7c/14:0/18:1(9Z))) (PW001635); phospholipid biosynthesis (CL(18:1(9Z)/17:0cycw7c/17:0cycw7c/14:0)) (PW001638); phospholipid biosynthesis (CL(18:1(9Z)/17:0cycw7c/17:0cycw7c/17:0cycw7c)) (PW001640); phospholipid biosynthesis (CL(18:1(9Z)/17:0cycw7c/17:0cycw7c/18:1(9Z))) (PW001644); phospholipid biosynthesis (CL(18:1(9Z)/17:0cycw7c/17:0cycw7c/19:0cycv8c)) (PW001645); phospholipid biosynthesis (CL(18:1(9Z)/17:0cycw7c/18:1(9Z)/14:0)) (PW001646); phospholipid biosynthesis (CL(18:1(9Z)/17:0cycw7c/18:1(9Z)/17:0cycw7c)) (PW001647); phospholipid biosynthesis (CL(18:1(9Z)/17:0cycw7c/19:0cycv8c/17:0cycw7c)) (PW001648); phospholipid biosynthesis (CL(18:1(9Z)/18:1(9Z)/14:0/14:0)) (PW001649); phospholipid biosynthesis (CL(18:1(9Z)/18:1(9Z)/14:0/15:0cyclo)) (PW001664); phospholipid biosynthesis (CL(18:1(9Z)/18:1(9Z)/14:0/16:0)) (PW001665); phospholipid biosynthesis (CL(18:1(9Z)/18:1(9Z)/14:0/16:1(9Z))) (PW001666); phospholipid biosynthesis (CL(18:1(9Z)/18:1(9Z)/14:0/17:0cycw7c)) (PW001667); phospholipid biosynthesis (CL(18:1(9Z)/18:1(9Z)/14:0/18:1(9Z))) (PW001668); phospholipid biosynthesis (CL(18:1(9Z)/18:1(9Z)/14:0/19:0cycv8c)) (PW001669); phospholipid biosynthesis (CL(18:1(9Z)/18:1(9Z)/17:0cycw7c/14:0)) (PW001670); phospholipid biosynthesis (CL(18:1(9Z)/18:1(9Z)/17:0cycw7c/15:0cyclo)) (PW001671); phospholipid biosynthesis (CL(18:1(9Z)/18:1(9Z)/17:0cycw7c/16:0)) (PW001672); phospholipid biosynthesis (CL(18:1(9Z)/18:1(9Z)/17:0cycw7c/16:1(9Z))) (PW001673); phospholipid biosynthesis (CL(18:1(9Z)/18:1(9Z)/17:0cycw7c/17:0cycw7c)) (PW001679); phospholipid biosynthesis (CL(18:1(9Z)/18:1(9Z)/17:0cycw7c/18:1(9Z))) (PW001680); phospholipid biosynthesis (CL(18:1(9Z)/18:1(9Z)/17:0cycw7c/19:0cycv8c)) (PW001685); phospholipid biosynthesis (CL(18:1(9Z)/18:1(9Z)/18:1(9Z)/14:0)) (PW001686); phospholipid biosynthesis (CL(18:1(9Z)/18:1(9Z)/18:1(9Z)/17:0cycw7c)) (PW001687); phospholipid biosynthesis (CL(18:1(9Z)/18:1(9Z)/18:1(9Z)/19:0cycv8c)) (PW001026); phospholipid biosynthesis (CL(18:1(9Z)/18:1(9Z)/18:1(9Z)/19:0cycv8c)) 1440195714 (PW001034); phospholipid biosynthesis (CL(18:1(9Z)/18:1(9Z)/18:1(9Z)/19:0cycv8c)) 2 (PW001186); phospholipid biosynthesis (CL(18:1(9Z)/18:1(9Z)/19:0cycv8c/14:0)) (PW001688); phospholipid biosynthesis (CL(18:1(9Z)/18:1(9Z)/19:0cycv8c/15:0cyclo)) (PW001185); phospholipid biosynthesis (CL(18:1(9Z)/18:1(9Z)/19:0cycv8c/16:0)) (PW001194); phospholipid biosynthesis (CL(18:1(9Z)/18:1(9Z)/19:0cycv8c/16:0)) 1442332377 (PW001956); phospholipid biosynthesis (CL(18:1(9Z)/18:1(9Z)/19:0cycv8c/16:1(9Z)) (PW001212); phospholipid biosynthesis (CL(18:1(9Z)/18:1(9Z)/19:0cycv8c/17:0cycw7c)) (PW001210); phospholipid biosynthesis (CL(18:1(9Z)/19:0cycv8c/14:0/14:0)) (PW001211); phospholipid biosynthesis (CL(18:1(9Z)/19:0cycv8c/14:0/18:1(9Z))) (PW001233); phospholipid biosynthesis (CL(18:1(9Z)/19:0cycv8c/14:0/19:0cycv8c)) (PW001234); phospholipid biosynthesis (CL(18:1(9Z)/19:0cycv8c/17:0cycw7c/17:0cycw7c)) (PW001240); phospholipid biosynthesis (CL(18:1(9Z)/19:0cycv8c/17:0cycw7c/18:1(9Z))) (PW001241); phospholipid biosynthesis (CL(18:1(9Z)/19:0cycv8c/18:1(9Z)/14:0)) (PW001244); phospholipid biosynthesis (CL(18:1(9Z)/19:0cycv8c/18:1(9Z)/17:0cycw7c)) (PW001248); phospholipid biosynthesis (CL(18:1(9Z)/19:0cycv8c/19:0cycv8c/14:0)) (PW001249); phospholipid biosynthesis (CL(18:1/18:1/18:1/18:1)) (PW001027); phospholipid biosynthesis (CL(19:0/16:1(9Z)/14:0/14:0)) (PW001983); phospholipid biosynthesis (CL(19:0/16:1(9Z)/16:0/16:0)) (PW001984); phospholipid biosynthesis (CL(19:0/16:1(9Z)/19:0/16:1(9Z))) (PW001985); phospholipid biosynthesis (CL(19:0/18:1(11Z)/14:0/14:0)) (PW001986); phospholipid biosynthesis (CL(19:0/18:1(11Z)/19:0/18:1(11Z))) (PW001987); phospholipid biosynthesis (CL(19:0/18:1(11Z)/19:0/19:0)) (PW001988); phospholipid biosynthesis (CL(19:0cycv8c/10:0(3-OH)/10:0/10:0)) (PW001989); phospholipid biosynthesis (CL(19:0cycv8c/10:0(3-OH)/19:0cycv8c/10:0(3-OH))) (PW001991); phospholipid biosynthesis (CL(19:0cycv8c/12:0(3-OH)/12:0/12:0)) (PW001992); phospholipid biosynthesis (CL(19:0cycv8c/12:0(3-OH)/19:0cycv8c/12:0(3-OH))) (PW001993); phospholipid biosynthesis (CL(19:0cycv8c/14:0/14:0/17:0cycw7c)) (PW001251); phospholipid biosynthesis (CL(19:0cycv8c/14:0/14:0/19:0cycv8c)) (PW001253); phospholipid biosynthesis (CL(19:0cycv8c/14:0/17:0cycw7c/14:0)) (PW001262); phospholipid biosynthesis (CL(19:0cycv8c/14:0/17:0cycw7c/17:0cycw7c)) (PW001263); phospholipid biosynthesis (CL(19:0cycv8c/14:0/19:0cycv8c/14:0)) (PW001275); phospholipid biosynthesis (CL(19:0cycv8c/15:0cyclo/14:0/15:0cyclo)) (PW001276); phospholipid biosynthesis (CL(19:0cycv8c/15:0cyclo/14:0/19:0cycv8c)) (PW001291); phospholipid biosynthesis (CL(19:0cycv8c/15:0cyclo/15:0cyclo/14:0)) (PW001292); phospholipid biosynthesis (CL(19:0cycv8c/15:0cyclo/15:0cyclo/17:0cycw7c)) (PW001298); phospholipid biosynthesis (CL(19:0cycv8c/15:0cyclo/16:0/19:0cycv8c)) (PW001299); phospholipid biosynthesis (CL(19:0cycv8c/15:0cyclo/16:1(9Z)/19:0cycv8c)) (PW001300); phospholipid biosynthesis (CL(19:0cycv8c/15:0cyclo/17:0cycw7c/15:0cyclo)) (PW001301); phospholipid biosynthesis (CL(19:0cycv8c/15:0cyclo/17:0cycw7c/17:0cycw7c)) (PW001302); phospholipid biosynthesis (CL(19:0cycv8c/15:0cyclo/18:1(9Z)/19:0cycv8c)) (PW001304); phospholipid biosynthesis (CL(19:0cycv8c/15:0cyclo/19:0cycv8c/14:0)) (PW001309); phospholipid biosynthesis (CL(19:0cycv8c/15:0cyclo/19:0cycv8c/15:0cyclo)) (PW001310); phospholipid biosynthesis (CL(19:0cycv8c/15:0cyclo/19:0cycv8c/16:0)) (PW001316); phospholipid biosynthesis (CL(19:0cycv8c/15:0cyclo/19:0cycv8c/16:1(9Z))) (PW001317); phospholipid biosynthesis (CL(19:0cycv8c/15:0cyclo/19:0cycv8c/18:1(9Z))) (PW001318)